# Pdlim4 (PDZ and LIM domain 4)

Organism: Mus musculus
Source: PhosphoSitePlus regulatory sites

Modified sites with a known effect (1):
- S119 phosphorylation: PATSRRSsVSGISLE | process: cell growth, inhibited | PMID 21644927

Protein type: Cytoskeletal
UniProt: P70271
